# ylbH regulon

Organism: Bacillus subtilis subsp. subtilis str. 168
Source: RegPrecise 3
Regulator type: RNA regulatory element
Size: 2 genes in 1 operons
Method: comparative genomics reconstruction; positions are relative to the first gene's start codon

Regulated operons:
Operon ylbH-coaD
  Element: TAAAAAAATCCCCGC... at -319 (score 128.8)
  ylbH (BSU15010): Ribosomal RNA small subunit methyltransferase D (EC 2.1.1.-)
  coaD (BSU15020): Phosphopantetheine adenylyltransferase (EC 2.7.7.3)

Regulator family: RF00516
Regulog: ylbH - Bacillales
